3-deoxy-D-manno-octulosonate biosynthesis in Neisseria meningitidis serogroup A / serotype 4A (strain DSM 15465 / Z2491)

Class: Carbohydrate biosynthesis

Sub-pathway: 3-deoxy-D-manno-octulosonate from D-ribulose 5-phosphate
Step 2 of 3: 2-dehydro-3-deoxyphosphooctonate aldolase, gene kdsA (NMA1493), UniProt Q9JU48, EC 2.5.1.55
  D-arabinose 5-phosphate + phosphoenolpyruvate + H2O = 3-deoxy-alpha-D-manno-2-octulosonate-8-phosphate + phosphate [RHEA:14053]
  Location: Cytoplasm
  Evidence for the pathway: by sequence model
